Regulator: CDH8 (cadherin 8)
Species: Homo sapiens
Database: CollecTRI2
Regulator class: other regulator or complex
Content: signed links from curated resources and from text mining of abstracts (ExTRI2); counts in brackets are statements of an increase or a decrease

Activated targets (1):
- IRF3 (interferon regulatory factor 3): SIGNOR (2 up, 0 down); PMID 17938208
